MNXR117405: alpha-amylase

Reaction: D-maltose + D-glucose + a maltodextrin = starch + H2O
Not balanced or not checked.
EC numbers: 3.2.1

The same reaction in each source database:
- MetaCyc RXN-12190 (alpha-amylase): starch + H2O => a maltodextrin + maltose + D-glucopyranose
